MNXR129431: amidase

Reaction: Hexanoylhydroxamic acid + NH4(+) = hexanamide + hydroxylamine
Not balanced or not checked.
EC numbers: 3.5.1.4 (amidase)

The same reaction in each source database:
- SABIO-RK 10089: Hydroxylamine + Hexanoamide = NH3 + Hexanoylhydroxamic acid
